Automatic matches of the figure's words to Homo sapiens gene names (unchecked): PAEP

Caption: Fatty acid (FA) synthesis pathway in ruminants. Microbes ferment polysaccharide into volatile fatty acids such as acetate, propionate, and butyrate in the rumen. The acetate and propionate can contribute for FA synthesis. Acetate is converted to acetyl-CoA in the cytoplasm of ruminant cells and is used to synthesize FA. Propionate is transported into mitochondria where it enters the tricarboxylic acid cycle via succinyl-CoA and can be utilized as a substrate for the production of glucose via gluconeogenesis. Glucose, which is synthesized from propionate or rumen-bypassed and absorbed in the small intestine, can generate citrate in the tricarboxylic acid cycle, where it can be transported into the cytosol. The citrate in the cytosol is degraded into oxaloacetate and acetyl-CoA by ATP-citrate lyase, and the acetyl-CoA can be used to synthesize FAs. Modified from Bauman et al [].
Paper: Genetic, management, and nutritional factors affecting intramuscular fat deposition in beef cattle — A review. Seung Ju Park, et al. Asian-Australas J Anim Sci. 2018 Jul;31(7):1043-1061. PMC6039335, F3
Pathway figure: Fatty acid (FA) synthesis pathway in ruminants
